xylan biosynthesis

Source: MetaCyc pathway diagram

Identifier: PWY-5800

Processes:
1. UDP-α-D-xylose + a (1→4)-β-D-xylan => UDP + a (1→4)-β-D-xylan
   catalysed by: 1,4-β-D-xylan synthase; 1,4-β-D-xylan synthase [Golgi apparatus]
2. UDP-α-D-glucuronate + a (1→4)-β-D-xylan => UDP + a glucuronoxylan
   catalysed by: glucuronoxylan glucuronyltransferase
3. UDP-β-L-arabinopyranose + a (1→4)-β-D-xylan => an arabinoxylan + UDP
   catalysed by: arabinoxylan arabinosyltransferase
